# hsa-miR-3116

Organism: Homo sapiens
Source: DIANA-TarBase

Experimentally supported targets (10):
- ACTB (actin beta)
- BTN3A3 (butyrophilin subfamily 3 member A3)
- C2orf72 (chromosome 2 open reading frame 72)
- CCL22 (C-C motif chemokine ligand 22)
- EP400 (E1A binding protein p400)
- IQGAP1 (IQ motif containing GTPase activating protein 1)
- KIAA1958 (KIAA1958)
- TMEM51 (transmembrane protein 51)
- TNKS (tankyrase)
- TSC22D2 (TSC22 domain family member 2)
